Reaction class: C1b-C4a:N1c+*-*+O4a:C1b-C1b
KEGG reaction class RC02226 (atom-type changes at the reaction centre, the different atoms and the matched atoms)

## Substrate-product pairs
* Chloroacetaldehyde / Cyclophosphamide
* Citalopram / Citalopram aldehyde

## Reactions
* Cyclophosphamide <=> Dechloroethylcyclophosphamide + Chloroacetaldehyde (R08276)
* Citalopram + Oxygen + H2O <=> Citalopram aldehyde + Dimethylamine + Hydrogen peroxide (R08346)

## Pathways
* Drug metabolism - cytochrome P450 (rn00982)

## Orthologs
* monoamine oxidase [EC:1.4.3.4] (K00274)
* cytochrome P450 family 3 subfamily A4 [EC:1.14.13.32 1.14.14.55 1.14.14.56 1.14.14.57 1.14.14.73 1.14.14.-] (K17689)
